Peptidoglycan biosynthesis in Burkholderia cenocepacia (strain ATCC BAA-245 / DSM 16553 / LMG 16656 / NCTC 13227 / J2315 / CF5610) (Burkholderia cepacia (strain J2315))

Class: Cell wall biogenesis

Member: D-alanine--D-alanine ligase, gene ddl (BceJ2315_33980), UniProt B4E6J0, EC 6.3.2.4
  2 D-alanine + ATP = D-alanyl-D-alanine + ADP + phosphate + H(+) [RHEA:11224]
  Cofactors: Mg(2+), Mn(2+)
  Location: Cytoplasm
  Function: Cell wall formation.
  Evidence for the pathway: by sequence model
Member: Phospho-N-acetylmuramoyl-pentapeptide-transferase, gene mraY (BceJ2315_34030), UniProt B4E6J5, EC 2.7.8.13
  UDP-N-acetyl-alpha-D-muramoyl-L-alanyl-gamma-D-glutamyl-meso-2,6-diaminopimeloyl-D-alanyl-D-alanine + di-trans,octa-cis-undecaprenyl phosphate = di-trans,octa-cis-undecaprenyl diphospho-N-acetyl-alpha-D-muramoyl-L-alanyl-D-glutamyl-meso-2,6-diaminopimeloyl-D-alanyl-D-alanine + UMP [RHEA:28386]
  Cofactors: Mg(2+)
  Location: Cell inner membrane; Multi-pass membrane protein
  Evidence for the pathway: by sequence model
Member: UDP-N-acetylmuramate--L-alanine ligase, gene murC (BceJ2315_33990), UniProt B4E6J1, EC 6.3.2.8
  UDP-N-acetyl-alpha-D-muramate + L-alanine + ATP = UDP-N-acetyl-alpha-D-muramoyl-L-alanine + ADP + phosphate + H(+) [RHEA:23372]
  Location: Cytoplasm
  Function: Cell wall formation.
  Evidence for the pathway: by sequence model
Member: UDP-N-acetylglucosamine--N-acetylmuramyl-(pentapeptide) pyrophosphoryl-undecaprenol N-acetylglucosamine transferase, gene murG (BceJ2315_34000), UniProt B4E6J2, EC 2.4.1.227
  di-trans,octa-cis-undecaprenyl diphospho-N-acetyl-alpha-D-muramoyl-L-alanyl-D-glutamyl-meso-2,6-diaminopimeloyl-D-alanyl-D-alanine + UDP-N-acetyl-alpha-D-glucosamine = di-trans,octa-cis-undecaprenyl diphospho-[N-acetyl-alpha-D-glucosaminyl-(1->4)]-N-acetyl-alpha-D-muramoyl-L-alanyl-D-glutamyl-meso-2,6-diaminopimeloyl-D-alanyl-D-alanine + UDP + H(+) [RHEA:31227]
  Location: Cell inner membrane; Peripheral membrane protein; Cytoplasmic side
  Evidence for the pathway: by sequence model
Member: Lipid II flippase MurJ, gene murJ (BceJ2315_27020), UniProt B4E9G3
  Location: Cell inner membrane; Multi-pass membrane protein
  Function: Involved in peptidoglycan biosynthesis. Transports lipid-linked peptidoglycan precursors from the inner to the outer leaflet of the cytoplasmic membrane.
  Evidence for the pathway: experimental (PMID:24688094)
